MNXR187320: cis-3-alkyl-4-alkyloxetan-2-one decarboxylase

Reaction: CO2 + (13Z)-heptacos-13-ene = 3-dodecyl-4-tridecyloxetan-2-one
Mass and charge balanced.
Compounds:
- CO2 (MNXM13; chebi:16526), CO2, charge 0, SMILES O=C=O
- (13Z)-heptacos-13-ene (MNXM99871; metacycM:CPD-19852), C27H54, charge 0, SMILES CCCCCCCCCCCC/C=C\CCCCCCCCCCCCC
- 3-dodecyl-4-tridecyloxetan-2-one (MNXM818405; metacycM:CPD-19851), C28H54O2, charge 0, SMILES CCCCCCCCCCCCCC1OC(=O)C1CCCCCCCCCCCC
EC numbers: 4.1.1.114 (cis-3-alkyl-4-alkyloxetan-2-one decarboxylase)

The same reaction in each source database:
- MetaCyc RXN-18554: 3-dodecyl-4-tridecyloxetan-2-one => (13Z)-heptacos-13-ene + CO2
- ModelSEED rxn47196: 3-dodecyl-4-tridecyloxetan-2-one = CO2 + (13Z)-heptacos-13-ene
